Mechanistic overview of ROS generation, redox signaling and pathological signal transduction leading to tissue damage and cell death in cardiovascular diseases
Dysregulated Redox Signaling and Its Impact on Inflammatory Pathways, Mitochondrial Dysfunction, Autophagy and Cardiovascular Diseases. Mehnaz Pervin, et al. Antioxidants (Basel). 2025 Nov;14(11). PMC12649175, F2

Mechanistic overview of ROS generation, redox signaling and pathological signal transduction leading to tissue damage and cell death in cardiovascular diseases. Mitochondria function as the major site of ROS production and as a central ROS-mediated signaling hub. ROS play an important role as second messengers in modulating multiple signaling pathways to regulate inflammation, including (1) components of the NLRP3 inflammasome, (2) PI3K-AKT-NF-κB and (3) MAPK pathways. In doing so, ROS activate the expression of inflammatory genes, including IL-1β, IL-6, TNF-α, VCAM-1 and ICAM-1, to enhance inflammatory and immune responses, ultimately accelerating the activation and progression of CVDs. Conversely, oxidative activation of Nrf2 inhibits inflammation by crosstalk with the NLRP3-inflammasome to lessen CVD. Created in BioRender. Pervin, M.; de Haan, J.B. (2025) https://BioRender.com

Candidate Homo sapiens genes, from OCR of the figure and alias matching: ICAM1, NLRP3, VCAM1, GSDMD, MAPKAPK2
